SynGO synapse annotation of Sgip1
Organism: Rattus norvegicus
Type: Gene Ontology causal activity model
Rationale: Note: CB1R is a receptor that is predominantly presynaptic (see f.i. ticket #794). Fig.3: "Co-localization of SGIP1 with compartment-specific neuronal markers and CB1R in cultured cortical neurons" - The SGIP1 protein co-localized with the axonal marker Tau1 as well as with anti-Bassoon antibodies, which label presynaptic portions of the neurites. Overlap in SGIP1 and Bassoon staining was observed. Co-localization of SGIP1 with the dendritic marker MAP2 only partially overlapped and we concluded that SGIP1 labeling is found on the presynaptic portions of afferent neurites. SGIP1 was found to be present (at least partially) in neuronal compartments in which CB1R was detected. Employing CB1R specific antibodies together with SGIP1 detection showed an overlapping punctuated pattern in MAP2-negative structures that corresponded to the presynaptic portions observed in anti-Bassoon labeling (Fig. 3A and B).". Experimental description: - "Rat embryonic cortical neurons E18 were isolated from Wistar rat brains" - "The cDNA coding for mouse SGIP1 was purchased from TrueClones (Origene Technologies, Inc., USA), ..."

Annotated activities:
1. activity of Sgip1 [cell-based assay, confocal microscopy, direct assay, immunodetection assay, over expression analysis: PMID 26970018]
   occurs in: presynapse (part of cerebral cortex) [PMID 26970018]

Gene products: Sgip1